Organism: Homo sapiens
Source: PhosphoSitePlus regulatory sites

Modified sites with a known effect (1):
- K45 ubiquitylation: EMAFPRVkPAPDETS | function: protein degradation | PMID 33009960

Protein: ILF2 (interleukin enhancer binding factor 2)
Protein type: Nucleolus; RNA-binding; Transcription, coactivator/corepressor
UniProt: Q12905
